Pathway figure: Schematic presentation of the natural L-Phg biosynthetic pathway from S
Paper: Genetic engineering approaches for the fermentative production of phenylglycines. David Moosmann, et al. Appl Microbiol Biotechnol. 2020;104(8):3433-3444. PMC7089894, F2

Caption: Schematic presentation of the natural L-Phg biosynthetic pathway from S. pristinaespiralis. Biochemical reactions targeted by genetic engineering, such as the HpgAT catalyzed reaction resulting in D-Phg production, PaaABCDE-catalyzed Phenylacetyl-CoA degradation, and SnbDE-catalyzed incorporation of L-Phg into PI, are highlighted in black boxes
